Pathway figure: Engineering modular and orthogonal genetic logic gates for robust digital-like synthetic biology
Paper: Engineering modular and orthogonal genetic logic gates for robust digital-like synthetic biology. Baojun Wang, et al. Nat Commun. 2011 Oct 18;2:508. PMC3207208, F1

Caption: The AND gate is designed on the basis of the σ54-dependent hrpR/hrpS hetero-regulation module. Two environment-responsive promoters, P1 and P2, act as the inputs to drive the transcriptions of hrpR and hrpS, and respond to the small molecules I1 and I2, respectively. The transcription of the output hrpL promoter is turned on only when both proteins HrpR and HrpS are present and bind the upstream activator sequence to remodel the closed σ54-RNAP-hrpL transcription complex to an open one through ATP hydrolysis. The output shown is a gfp reporter. The RBS is used for tuning the dynamic range of the device inputs or output. The regulatory promoter inputs and gfp output are both interchangeable. The AND gate is orthogonal to the E. coli genetic background and is independent of its normally used σ70-dependent transcriptional pathway.
